MNXR205712: reaction in the MetaNetX namespace

Reaction: ADPmannose (MNXM1560554) [side 1] = ADPmannose (MNXM1560554) [side 2]
Mass and charge balanced. Transport between compartments.
Compounds:
- ADPmannose (MNXM1560554; vmhM:adpman), C16H23N5O15P2, charge -2, SMILES NC1=C2N=CN([C@H]3O[C@@H](COP(=O)([O-])OP(=O)([O-])O[C@@H]4O[C@@H](CO)[C@H](O)[C@@H](O)[C@H]4O)[C@H](O)[C@@H]3O)C2=NC=N1

The same reaction in each source database:
- VMH HMR_9184: ADPmannose [cytosol] => ADPmannose [extracellular]
